Glycolysis in Mycoplasma capricolum subsp. capricolum (strain California kid / ATCC 27343 / NCTC 10154)

Class: Carbohydrate degradation

Sub-pathway: D-glyceraldehyde 3-phosphate and glycerone phosphate from D-glucose
Step 2 of 4: Glucose-6-phosphate isomerase, gene pgi (MCAP_0465), UniProt Q2SS24, EC 5.3.1.9
  alpha-D-glucose 6-phosphate = beta-D-fructose 6-phosphate [RHEA:11816]
  Location: Cytoplasm
  Evidence for the pathway: by sequence model
Step 3 of 4: ATP-dependent 6-phosphofructokinase, gene pfkA (MCAP_0220), UniProt Q2SSQ6, EC 2.7.1.11
  beta-D-fructose 6-phosphate + ATP = beta-D-fructose 1,6-bisphosphate + ADP + H(+) [RHEA:16109]
  Cofactors: Mg(2+)
  Regulation: Allosterically activated by ADP and other diphosphonucleosides, and allosterically inhibited by phosphoenolpyruvate.
  Location: Cytoplasm
  Evidence for the pathway: by sequence model

Sub-pathway: D-glyceraldehyde 3-phosphate from glycerone phosphate
Step 1 of 1: Triosephosphate isomerase, gene tpiA (MCAP_0750), UniProt Q2SRB2, EC 5.3.1.1
  D-glyceraldehyde 3-phosphate = dihydroxyacetone phosphate [RHEA:18585]
  Location: Cytoplasm
  Function: Involved in the gluconeogenesis. Catalyzes stereospecifically the conversion of dihydroxyacetone phosphate (DHAP) to D-glyceraldehyde-3-phosphate (G3P).
  Evidence for the pathway: by sequence model

Sub-pathway: pyruvate from D-glyceraldehyde 3-phosphate
Step 3 of 5: 2,3-bisphosphoglycerate-independent phosphoglycerate mutase, gene gpmI (MCAP_0752), UniProt Q49006, EC 5.4.2.12
  (2R)-2-phosphoglycerate = (2R)-3-phosphoglycerate [RHEA:15901]
  Cofactors: Mn(2+)
  Function: Catalyzes the interconversion of 2-phosphoglycerate and 3-phosphoglycerate.
  Evidence for the pathway: by sequence model
Step 4 of 5: Enolase, gene eno (MCAP_0213), UniProt Q2SSR3, EC 4.2.1.11
  (2R)-2-phosphoglycerate = phosphoenolpyruvate + H2O [RHEA:10164]
  Cofactors: Mg(2+)
  Location: Cytoplasm. Secreted. Cell surface
  Evidence for the pathway: by sequence model
